Text mining of the figure suggests these Homo sapiens genes: PRKACA, ADCY5, ADCY10, ADCY9, PTPN5, PRKACB, ADCY6, PRKAR1A, GUCY2D, PRKACG, ADCY4, ADCY8, PRKAR1B, ADCY7, PRKAR2B, ADCY1, PRKAR2A, ADCY3, ADCY2

Caption: (A and B) Outline of pro- and anti-aging processes that are controlled by the TOR and/or cAMP/PKA signaling pathways and are modulated by LCA in yeast cells grown under non-CR (A) or CR (B) conditions. Activation arrows and inhibition bars denote pro-aging (displayed in green color) or anti-aging (displayed in red color) processes. Under both non-CR and CR conditions, LCA targets housekeeping longevity assurance processes listed in (C). Under non-CR conditions only, LCA also targets the adaptable cAMP/PKA pathway. By activating PKA-dependent phosphorylation of the cytosolic pool of the key nutrient-sensory protein kinase Rim15p, LCA causes the inactivation of Rim15p. The resulting reduction of the phosphorylation status of several Rim15p target proteins in the cytosol lowers their pro-aging efficacy. Abbreviations: CR, caloric restriction; PM, plasma membrane.
Paper: Xenohormetic, hormetic and cytostatic selective forces driving                         longevity at the ecosystemic level. Alexander A. Goldberg, et al. Aging (Albany NY). 2010 Aug;2(8):461-470. PMC2954037, Figure 1
Pathway figure: Lithocholic acid (LCA) extends longevity of chronologically aging yeast through two different mechanisms
